HEATR4 (Homo sapiens): relations recorded in Comparative Toxicogenomics Database

HEATR4 is affected by Arsenic [PMID 25304211]; N(alpha)-methyl-L-tryptophan [PMID 31054353]; Resveratrol [PMID 23557933]; aflatoxin B1 [PMID 27153756, 30157460]; aristolochic acid A [PMID 33212167]; benzo[a]pyrene [PMID 27901495, 32234424]; bisphenol A [PMID 31601247]; fulvestrant [PMID 31601247].